# 20-O-Methyl-19-chloroproansamitocin
KEGG compound C20135

## Properties
* Formula: C26H34ClNO6
* Exact mass: 491.2075
* Mol weight: 492.00

## Reactions
* 19-Chloroproansamitocin <=> 20-O-Methyl-19-chloroproansamitocin (R09852)
* 20-O-Methyl-19-chloroproansamitocin + Carbamoyl phosphate <=> N-Demethyl-desepoxymaytansinol + Orthophosphate (R09853, EC 2.1.3.-)

## Pathways
* Biosynthesis of ansamycins (map01051)
* Biosynthesis of secondary metabolites (map01110)

## Classification
* Lipids > PK  Polyketides > PK05 Ansamycins and related polyketides

## Cross-references
* PubChem: 135626595
